RHEA:14717: 3-deoxy-7-phosphoheptulonate synthase

Enzyme classification: EC 2.5.1.54, 3-deoxy-7-phosphoheptulonate synthase
Equation: D-erythrose 4-phosphate + phosphoenolpyruvate + H2O = 7-phospho-2-dehydro-3-deoxy-D-arabino-heptonate + phosphate
Left side:
- D-erythrose 4-phosphate [D-erythrose 4-phosphate(2−)]: CHEBI:16897; formula C4H7O7P, charge -2; SMILES O=C[C@H](O)[C@H](O)COP(=O)([O-])[O-]
- phosphoenolpyruvate [phosphonatoenolpyruvate]: CHEBI:58702; formula C3H2O6P, charge -3; SMILES C=C(OP(=O)([O-])[O-])C(=O)[O-]
- H2O [water]: CHEBI:15377; formula H2O, charge 0; SMILES O
Right side:
- 7-phospho-2-dehydro-3-deoxy-D-arabino-heptonate: CHEBI:58394; formula C7H10O10P, charge -3; SMILES O=C([O-])C(=O)C[C@@H](O)[C@H](O)[C@H](O)COP(=O)([O-])[O-]
- phosphate [hydrogenphosphate]: CHEBI:43474; formula HO4P, charge -2; SMILES O=P([O-])([O-])O
Reaction SMILES (left to right): [H]C(=O)[C@H](O)[C@H](O)COP(=O)([O-])[O-].C=C(OP(=O)([O-])[O-])C(=O)[O-].[H]O[H]>>O=C([O-])C(=O)C[C@@H](O)[C@H](O)[C@H](O)COP(=O)([O-])[O-].O=P([O-])([O-])O
Status: approved, chemically balanced.
Gene Ontology function: GO:0003849 3-deoxy-7-phosphoheptulonate synthase activity
Cross-references: EcoCyc DAHPSYN-RXN; MetaCyc DAHPSYN-RXN; KEGG R01826

Enzymes curated in Swiss-Prot (48 proteins, 34 organisms):
- Candida albicans (strain SC5314 / ATCC MYA-2876) (Yeast): ARO3, Phospho-2-dehydro-3-deoxyheptonate aldolase, phenylalanine-inhibited (P34725; experimental; PMID:7901125); ARO4, Phospho-2-dehydro-3-deoxyheptonate aldolase, tyrosine-inhibited (P79023)
- Mycobacterium tuberculosis (strain ATCC 25618 / H37Rv): aroG, Phospho-2-dehydro-3-deoxyheptonate aldolase AroG (O53512; physiological direction left-to-right; experimental; PMID:16288916)
- Alternaria alternata (Alternaria rot fungus) (Torula alternata): AMT16, Phospho-2-dehydro-3-deoxyheptonate aldolase AMT16 (C9K7C8; by sequence model)
- Amycolatopsis methanolica: aroA, Phospho-2-dehydro-3-deoxyheptonate aldolase (Q44093)
- Arabidopsis thaliana (Mouse-ear cress): DHS1, Phospho-2-dehydro-3-deoxyheptonate aldolase 1, chloroplastic (P29976); DHS2, Phospho-2-dehydro-3-deoxyheptonate aldolase 2, chloroplastic (Q00218)
- Bacillus subtilis (strain 168): aroA, Protein AroA(G) (P39912)
- Buchnera aphidicola subsp. Acyrthosiphon pisum (strain APS) (Acyrthosiphon pisum symbiotic bacterium): aroH, Phospho-2-dehydro-3-deoxyheptonate aldolase, Trp-sensitive (P57224)
- Buchnera aphidicola subsp. Baizongia pistaciae (strain Bp): aroH, Phospho-2-dehydro-3-deoxyheptonate aldolase, Trp-sensitive (Q89AW0)
- Buchnera aphidicola subsp. Schizaphis graminum (strain Sg): aroH, Phospho-2-dehydro-3-deoxyheptonate aldolase, Trp-sensitive (P46245)
- Catharanthus roseus (Madagascar periwinkle) (Vinca rosea): DHS1, Probable phospho-2-dehydro-3-deoxyheptonate aldolase, chloroplastic (A0MH68)
- Corynebacterium glutamicum (strain ATCC 13032 / DSM 20300 / JCM 1318 / BCRC 11384 / CCUG 27702 / LMG 3730 / NBRC 12168 / NCIMB 10025 / NRRL B-2784 / 534): aroG, Phospho-2-dehydro-3-deoxyheptonate aldolase (P35170)
- Enterobacter agglomerans (Erwinia herbicola) (Pantoea agglomerans): aroH, Phospho-2-dehydro-3-deoxyheptonate aldolase, Trp-sensitive (O54459); aroF, Phospho-2-dehydro-3-deoxyheptonate aldolase, Tyr-sensitive (Q02285)
- Escherichia coli (strain K12): aroH, Phospho-2-dehydro-3-deoxyheptonate aldolase, Trp-sensitive (P00887); aroF, Phospho-2-dehydro-3-deoxyheptonate aldolase, Tyr-sensitive (P00888); aroG, Phospho-2-dehydro-3-deoxyheptonate aldolase, Phe-sensitive (P0AB91)
- Escherichia coli O157:H7: aroG, Phospho-2-dehydro-3-deoxyheptonate aldolase, Phe-sensitive (P0AB92); aroH, Phospho-2-dehydro-3-deoxyheptonate aldolase, Trp-sensitive (Q8X5W4)
- Escherichia coli O6:H1 (strain CFT073 / ATCC 700928 / UPEC): aroH, Phospho-2-dehydro-3-deoxyheptonate aldolase, Trp-sensitive (Q8FH32)
- Haemophilus influenzae (strain ATCC 51907 / DSM 11121 / KW20 / Rd): aroG, Phospho-2-dehydro-3-deoxyheptonate aldolase (P44303)
- Mycolicibacterium smegmatis (strain ATCC 700084 / mc(2)155) (Mycobacterium smegmatis): aroG, Phospho-2-dehydro-3-deoxyheptonate aldolase AroG (A0R033; physiological direction left-to-right; by similarity)
- Neurospora crassa (strain ATCC 24698 / 74-OR23-1A / CBS 708.71 / DSM 1257 / FGSC 987): aro-8, Phospho-2-dehydro-3-deoxyheptonate aldolase (P80576)
- Nicotiana tabacum (Common tobacco): DHAPS-1, Phospho-2-dehydro-3-deoxyheptonate aldolase 1, chloroplastic (P27608)
- Oryza sativa subsp. japonica (Rice): DAHPS1, Phospho-2-dehydro-3-deoxyheptonate aldolase 1, chloroplastic (Q75LR2); DAHPS2, Phospho-2-dehydro-3-deoxyheptonate aldolase 2, chloroplastic (Q75W16)
- Petunia hybrida (Petunia): DAHP2, Phospho-2-dehydro-3-deoxyheptonate aldolase 2, chloroplastic (A0A067XGX8; by similarity); DAHP1, Phospho-2-dehydro-3-deoxyheptonate aldolase 1, chloroplastic (A0A067XH53; by similarity)
- Pseudomonas chlororaphis (Pseudomonas aureofaciens): phzC, Probable phospho-2-dehydro-3-deoxyheptonate aldolase (Q51517)
- Pseudomonas fluorescens: phzC, Probable phospho-2-dehydro-3-deoxyheptonate aldolase (Q51789)
- Saccharomyces cerevisiae (strain ATCC 204508 / S288c) (Baker's yeast): ARO3, Phospho-2-dehydro-3-deoxyheptonate aldolase, phenylalanine-inhibited (P14843); ARO4, Phospho-2-dehydro-3-deoxyheptonate aldolase, tyrosine-inhibited (P32449)
- Salmonella typhi: aroF, Phospho-2-dehydro-3-deoxyheptonate aldolase, Tyr-sensitive (P0A1B6); aroH, Phospho-2-dehydro-3-deoxyheptonate aldolase, Trp-sensitive (Q8Z6I9)
- Salmonella typhimurium (strain LT2 / SGSC1412 / ATCC 700720): aroF, Phospho-2-dehydro-3-deoxyheptonate aldolase, Tyr-sensitive (P0A1B5); aroH, Phospho-2-dehydro-3-deoxyheptonate aldolase, Trp-sensitive (Q8ZPS4)
- Schizosaccharomyces pombe (strain 972 / ATCC 24843) (Fission yeast): SPAC24H6.10c, Putative phospho-2-dehydro-3-deoxyheptonate aldolase (Q09755); aro4, Phospho-2-dehydro-3-deoxyheptonate aldolase, tyrosine-inhibited (Q9UT09)
- Shigella flexneri: aroH, Phospho-2-dehydro-3-deoxyheptonate aldolase, Trp-sensitive (P59736)
- Solanum lycopersicum (Tomato) (Lycopersicon esculentum): Phospho-2-dehydro-3-deoxyheptonate aldolase 1, chloroplastic (P37215); Phospho-2-dehydro-3-deoxyheptonate aldolase 2, chloroplastic (P37216)
- Solanum tuberosum (Potato): SHKA, Phospho-2-dehydro-3-deoxyheptonate aldolase 1, chloroplastic (P21357); SHKB, Phospho-2-dehydro-3-deoxyheptonate aldolase 2, chloroplastic (P37822)
- Streptomyces coelicolor (strain ATCC BAA-471 / A3(2) / M145): aroH, Phospho-2-dehydro-3-deoxyheptonate aldolase (P80574)
- Streptomyces lividans: Phospho-2-dehydro-3-deoxyheptonate aldolase (P55911)
- Streptomyces rimosus: aroH, Phospho-2-dehydro-3-deoxyheptonate aldolase (P80575)
- Thermotoga maritima (strain ATCC 43589 / DSM 3109 / JCM 10099 / NBRC 100826 / MSB8): aroF, Phospho-2-dehydro-3-deoxyheptonate aldolase (Q9WYH8)

Literature: PMID:12540830, PMID:11506923, PMID:10425687, PMID:16288916, PMID:10489454
